OptFlux repository model iCAC490: propanoate metabolism
Organism: Clostridium acetobutylicum ATCC 824
4 reactions and 2 genes.

1. 2-Hydroxybutyrate:NAD+ oxidoreductase (R01000), EC 1.1.1.27
   NAD+ + 2-Hydroxybutanoic acid <-> NADH + H+ + 2-Oxobutanoate  (cytoplasm)
   Genes: Unassigned

2. propanoyl-CoA:formate C-propanoyltransferase (R06987), EC 2.3.1.54
   CoA + 2-Oxobutanoate <-> Formate + Propanoyl-CoA  (cytoplasm)
   Genes: CAC0980

3. propanoyl-CoA:phosphate propanoyltransferase (R00921), EC 2.3.1.8
   Orthophosphate + Propanoyl-CoA <-> CoA + 0.32 H+ + Propanoyl phosphate  (cytoplasm)
   Genes: Unassigned

4. ATP:propanoate phosphotransferase (R01353), EC 2.7.2.1, 2.7.2.15
   ATP + 0.16 H+ + Propanoate <-> ADP + Propanoyl phosphate  (cytoplasm)
   Genes: Unassigned

Genes: Unassigned, CAC0980